Reaction: trimethylamine + FAD + H2O = FADH2 + 3 H(+) + trimethylamine N-oxide
Mass and charge balanced.
Compounds:
- trimethylamine (MNXM1094294; chebi:58389), C3H10N, charge 1, SMILES C[NH+](C)C
- FAD (MNXM1364149; chebi:57692), C27H33N9O15P2, charge 0, SMILES CC1=CC2=C(C=C1C)N(C[C@H](O)[C@H](O)[C@H](O)COP(=O)(O)OP(=O)(O)OC[C@H]1O[C@@H](N3C=NC4=C3N=CN=C4N)[C@H](O)[C@@H]1O)C1=NC(=O)NC(=O)C1=N2
- H2O (WATER; mnx:WATER), H2O, charge 0, SMILES [H]O[H]
- FADH2 (MNXM1105762; chebi:58307), C27H33N9O15P2, charge -2, SMILES CC1=CC2=C(C=C1C)N(C[C@H](O)[C@H](O)[C@H](O)COP(=O)([O-])OP(=O)([O-])OC[C@H]1O[C@@H](N3C=NC4=C3N=CN=C4N)[C@H](O)[C@@H]1O)C1=C(N2)C(=O)NC(=O)N1
- H(+) (MNXM1; mnx:PROTON), H, charge 1, SMILES [H+]
- trimethylamine N-oxide (MNXM736072; chebi:15724), C3H9NO, charge 0, SMILES C[N+](C)(C)[O-]

The same reaction in each source database:
- ModelSEED: H2O + FAD + (CH3)3N = H+ + (CH3)3NO + FADH2
- VMH: Water + Flavin adenine dinucleotide oxidized + trimethylamine => h + Flavin adenine dinucleotide reduced + Trimethylamine N-oxide

Names: NADH:trimethylamine-N-oxide oxidoreductase; R02560
EC numbers: 1.6.6.9 (Deleted entry)
Source identifiers: ModelSEED rxn01862, VMH FTMAOR, VMH FTMAORi
MetaNetX MNXR147698
